arsenate detoxification IV (mycothiol) in an organism that the file does not name
Subsystem of OptFlux repository model iCyj826, a genome-scale metabolic model of an organism that the file does not name. It holds 1 reaction and 1 gene.
The model file names no subsystems; reactions are grouped by the subsystem or pathway that their identifiers have in BiGG, VMH, KEGG or MetaCyc, so a group may be only a fragment of its pathway.

reaction | equation | compartment | EC | gene rule | PMID
rxn08163: arsenite efflux via ATP hydrolysis (periplasm) | H2O [cytosol] + ATP [cytosol] + Arsenite [cytosol] => H+ [cytosol] + ADP [cytosol] + Phosphate [cytosol] + Arsenite [periplasm] | several | 3.6.3.16 | Cyan7822_0048 | -